Ortholog: dense granule protein 3
KEGG ortholog K14149
Symbol: GRA3

Pathways
Toxoplasmosis (map05145)

References
Ossorio PN et al. A soluble secretory protein of the intracellular parasite Toxoplasma gondii associates with the parasitophorous vacuole membrane through hydrophobic interactions. J Biol Chem 269:15350-7 (1994) PMID:8195173
